# (R)-2-Aza-beta-tyrosyl-[pcp]
KEGG compound C21327

Properties
* Formula: C8H9N2O2SR

Reactions
* ATP + (R)-2-Aza-beta-tyrosine + Peptidyl-carrier protein <=> AMP + Diphosphate + (R)-2-Aza-beta-tyrosyl-[pcp] (R11392, EC 6.2.1.-)
* (R)-2-Aza-beta-tyrosyl-[pcp] + FADH2 + Cl- + Oxygen + H+ <=> (R)-2-Aza-3-chloro-beta-tyrosyl-[pcp] + FAD + 2 H2O (R11393, EC 1.14.19.-)

Pathways
* Biosynthesis of enediyne antibiotics (map01059)
* Metabolic pathways (map01100)
* Biosynthesis of secondary metabolites (map01110)

Modules
* Kedarcidin 2-aza-3-chloro-beta-tyrosine moiety biosynthesis, azatyrosine => 2-aza-3-chloro-beta-tyrosyl-PCP (M00832)

Comment
* Generic compound in reaction hierarchy
* R = PCP (peptidyl-carrier protein)

Cross-references
* PubChem: 319902574
